Source: MetaCyc pathway diagram

Processes:
1. SAM + xanthine => 3-methylxanthine + H+ + SAH
2. 3-methylxanthine + SAM => SAH + theobromine + H+

This is the pathway theobromine biosynthesis II (via xanthine)

Identifier: PWY-5040
